A KEGG ortholog group

Pathways:
Calcium signaling pathway (map04020)
cAMP signaling pathway (map04024)
Neuroactive ligand-receptor interaction (map04080)
Neuroactive ligand signaling (map04082)
Circadian entrainment (map04713)
Long-term potentiation (map04720)
Glutamatergic synapse (map04724)
map04900 (map04900)
Alzheimer disease (map05010)
Amyotrophic lateral sclerosis (map05014)
Spinocerebellar ataxia (map05017)
Prion disease (map05020)
Pathways of neurodegeneration - multiple diseases (map05022)
Cocaine addiction (map05030)
Amphetamine addiction (map05031)
Nicotine addiction (map05033)
Alcoholism (map05034)

Functional classification:
KEGG Orthology (KO) > Brite Hierarchies > Protein families: signaling and cellular processes > Ion channels
Ion channels > Ligand-gated channels > Glutamate (ionotropic)

The ortholog described above: glutamate receptor ionotropic, NMDA 2C
KEGG ortholog K05211
Symbol: GRIN2C

Genes in model organisms:
Homo sapiens (human): GRIN2C
Mus musculus (house mouse): Grin2c
Rattus norvegicus (rat): Grin2c
Danio rerio (zebrafish): grin2ca, grin2cb

Cross-references:
GO: 0004972 0005234
TC: 1.A.10.1.3 1.A.10.1.6

References:
Ishii T et al. Molecular characterization of the family of the N-methyl-D-aspartate receptor subunits. J Biol Chem 268:2836-43 (1993) PMID:8428958
